Caption: Overview of the basic metabolic pathways of E. rhusiopathiae. Pathways or steps for which no enzymes were identified are indicated in red, as are the compounds for which de novo synthetic pathways were not identified. The question marks indicate that particular uncertainties exist. ABC, ATP-binding cassette superfamily; Sec, secretion pathway; PTS, phosphotransferase system; GalNAc, N-acetylgalactosamine; GlcNAc, N-acetylglucosamine; MscL, large conductance mechanosensitive ion channel family; MscS, small conductance mechanosensitive ion channel family; PP pathway, pentose phosphate pathway; PRPP, phosphoribosyl-pyrophosphate; AICAR, 5′-phosphoribosyl-4-carboxamide-5-aminoimidazole; PEP, phosphoenolpyruvate; ACP, acyl carrier protein; TCA, tricarboxylic acid; THF, tetrahydrofolate; DHF, dihydrofolate.
Paper: The Genome of Erysipelothrix rhusiopathiae, the Causative Agent of Swine Erysipelas, Reveals New Insights into the Evolution of Firmicutes and the Organism's Intracellular Adaptations. Yohsuke Ogawa, et al. J Bacteriol. 2011 Jun;193(12):2959-2971. PMC3133210, F3
Pathway figure: Basic metabolic pathways of E
